Reaction: a 2-hydroxy fatty acid (MNXM728357) + H2O (WATER) = a 1,2-saturated fatty acid (MNXM729300) + H2O2 (MNXM732620)
Not balanced or not checked.

The same reaction in each source database:
- Rhea: a 1,2-saturated fatty acid + H2O2 = a 2-hydroxy fatty acid + H2O

Names: fatty-acid peroxygenase
EC numbers: 1.11.2.4 (fatty-acid peroxygenase)
Source identifiers: Rhea 48360
MetaNetX MNXR169199
